Reaction: 100 1D-myo-inositol 1-phosphate + 100 N-tetracosanoyl-(4R)-hydroxysphinganine = Inositol phosphorylceramide, ceramide-2 (24C), yeast-specific + 100 H2O
Not balanced or not checked.
Compounds:
- 1D-myo-inositol 1-phosphate (MNXM1364687; chebi:58433), C6H11O9P, charge -2, SMILES O=P([O-])([O-])O[C@@H]1[C@H](O)[C@H](O)[C@@H](O)[C@H](O)[C@H]1O
- N-tetracosanoyl-(4R)-hydroxysphinganine (MNXM64019; chebi:52979), C42H85NO4, charge 0, SMILES CCCCCCCCCCCCCCCCCCCCCCCC(=O)N[C@@H](CO)[C@H](O)[C@H](O)CCCCCCCCCCCCCC
- Inositol phosphorylceramide, ceramide-2 (24C), yeast-specific (MNXM8738; seedM:cpd15245)
- H2O (WATER; mnx:WATER), H2O, charge 0, SMILES [H]O[H]

The same reaction in each source database:
- ModelSEED: H2O + 0.01 Inositol phosphorylceramide, ceramide-2 (24C), yeast-specific = H+ + Inositol 1-phosphate + Ceramide-2 Phytosphingosine:n-C24:0)

Names: inositol phosphorylceramide, ceramide-2 (24C) phospholipase C; IPC224PLC_SC

Source identifiers: ModelSEED rxn13328
MetaNetX MNXR144840
